Regulated entity: SLC26A3
Type: protein
Organism: Homo sapiens
Identifier: P40879
Protein name: Chloride anion exchanger

Curated causal relations that act on it:
ETS1 (Protein C-ets-1) increases the expression of SLC26A3 by transcriptional regulation (indirect).
  Evidence (PMID 7935445; Homo sapiens, B-lymphocyte): Ets-1 activates the DRA promoter in B cells.